Acetylcysteine (part 9 of 9)
Mus musculus, Comparative Toxicogenomics Database, MeSH D000111

- Acetylcysteine inhibits the reaction [di-2-pyridylketone-4,4-dimethyl-3-thiosemicarbazone inhibits the reaction [[Tetradecanoylphorbol Acetate co-treated with Ionomycin] results in increased positive regulation of T cell activation]], in T-Lymphocytes, Cells, Cultured (PMID 23134680)
- Acetylcysteine inhibits the reaction [Glucose results in increased positive regulation of tight junction disassembly], in Blood Vessels, Endothelial Cells, Cell Line, Tumor (PMID 27783111)
- Acetylcysteine inhibits the reaction [Glucose results in increased positive regulation of vascular permeability], in Blood Vessels, Endothelial Cells, Cell Line, Tumor (PMID 27783111)
- Acetylcysteine inhibits the reaction [shikonin results in increased programmed necrotic cell death], in NIH 3T3 Cells (PMID 23261677)
- Acetylcysteine inhibits the reaction [[Arsenic Trioxide affects protein import into nucleus] which results in increased import of TFEB protein], in RAW 264.7 Cells (PMID 33462182)
- Acetylcysteine inhibits the reaction [[[Aluminum Chloride results in increased abundance of Aluminum] which results in increased protein lipidation] which results in increased lipidation of MAP1LC3B protein], in Femur (PMID 34547296)
- Acetylcysteine inhibits the reaction [Arsenic Trioxide results in increased protein lipidation], in RAW 264.7 Cells (PMID 33462182)
- Acetylcysteine inhibits the reaction [Trichloroethylene results in increased protein lipidation], in Liver (PMID 36849104)
- Acetylcysteine inhibits the reaction [Zearalenone results in increased protein lipidation], in Sertoli Cells, Cell Line (PMID 31982503)
- Acetylcysteine results in decreased protein lipidation, in RAW 264.7 Cells (PMID 33462182)
- Acetylcysteine inhibits the reaction [Cisplatin results in increased protein lipidation involved in autophagosome assembly], in Organ of Corti, Cell Line (PMID 29454061)
- Acetylcysteine inhibits the reaction [Cisplatin results in increased protein lipidation involved in autophagosome assembly], in Hair Cells, Auditory (PMID 29454061)
- Acetylcysteine inhibits the reaction [Carbamazepine metabolite results in increased protein modification process], in Liver, Microsomes (PMID 8723729)
- Acetylcysteine inhibits the reaction [mancozeb results in increased protein oxidation], in Testis (PMID 30037311)
- Acetylcysteine inhibits the reaction [[manganese chloride results in increased abundance of Manganese] which results in increased protein oxidation], in Septal Nuclei, Neurons, Cell Line, Tumor (PMID 30738988)
- Acetylcysteine inhibits the reaction [[Diethylhexyl Phthalate affects protein targeting to mitochondrion] which affects the localization of DNM1L protein], in Hippocampus, Cell Line, Transformed, Mitochondria (PMID 31408635)
- Acetylcysteine inhibits the reaction [5-(glutathion-S-yl)methyldopamine results in increased P-type sodium:potassium-exchanging transporter activity], in Brain, Synaptosomes (PMID 36104498)
- Acetylcysteine inhibits the reaction [alpha-methyldopamine results in increased P-type sodium:potassium-exchanging transporter activity], in Brain, Synaptosomes (PMID 36104498)
- Acetylcysteine inhibits the reaction [Dopamine results in increased P-type sodium:potassium-exchanging transporter activity], in Brain, Synaptosomes (PMID 36104498)
- Acetylcysteine inhibits the reaction [Levodopa results in increased P-type sodium:potassium-exchanging transporter activity], in Brain, Synaptosomes (PMID 36104498)
- Acetylcysteine inhibits the reaction [N-Methyl-3,4-methylenedioxyamphetamine metabolite results in increased P-type sodium:potassium-exchanging transporter activity], in Brain, Synaptosomes (PMID 36104498)
- Acetylcysteine inhibits the reaction [Silicon Dioxide results in decreased P-type sodium:potassium-exchanging transporter activity], in Pulmonary Alveoli, Macrophages, Cells, Cultured (PMID 34170461)
- [Acetylcysteine co-treated with raubasine] results in increased pyroptosis, in Liver, Cell Line, Tumor (PMID 38064316)
- Acetylcysteine inhibits the reaction [Arsenic Trioxide inhibits the reaction [anthrax toxin results in increased pyroptosis]], in Macrophages, Cell Line (PMID 24337744)
- [Acetylcysteine co-treated with alpha-MSH] results in decreased reactive oxygen species biosynthetic process, in Melanocytes, Cell Line, Tumor (PMID 29486182)
- Acetylcysteine inhibits the reaction [2',4'-dihydroxy-6'-methoxy-3',5'-dimethylchalcone results in increased reactive oxygen species biosynthetic process], in RAW 264.7 Cells, Intracellular Space (PMID 31029725)
- Acetylcysteine inhibits the reaction [27-hydroxycholesterol results in increased reactive oxygen species biosynthetic process], in Microglia, Cell Line, Transformed (PMID 28739487)
- Acetylcysteine inhibits the reaction [Acetaminophen results in increased reactive oxygen species biosynthetic process], in Liver (PMID 30423402)
- Acetylcysteine inhibits the reaction [[APOE protein affects the susceptibility to Rotenone] which results in increased reactive oxygen species biosynthetic process], in Bone Marrow, Macrophages, Cells, Cultured (PMID 28728140)
- Acetylcysteine inhibits the reaction [[Cadmium Chloride results in increased abundance of Cadmium] which results in increased reactive oxygen species biosynthetic process], in Leydig Cells, Cell Line (PMID 30796935)
- Acetylcysteine inhibits the reaction [Diethylhexyl Phthalate results in increased reactive oxygen species biosynthetic process], in Hippocampus, Cell Line, Transformed, Intracellular Space (PMID 31408635)
- Acetylcysteine inhibits the reaction [Diethylhexyl Phthalate results in increased reactive oxygen species biosynthetic process], in Hippocampus, Cell Line, Transformed, Mitochondria (PMID 31408635)
- Acetylcysteine inhibits the reaction [[Galactosamine co-treated with lipopolysaccharide, E coli O55-B5] results in increased reactive oxygen species biosynthetic process], in Liver (PMID 28887131)
- Acetylcysteine inhibits the reaction [lipopolysaccharide, E coli O55-B5 results in increased reactive oxygen species biosynthetic process], in Macrophages, Cell Line (PMID 27181634)
- Acetylcysteine inhibits the reaction [mono-(2-ethylhexyl)phthalate results in increased reactive oxygen species biosynthetic process], in Leydig Cells, Cell Line, Tumor (PMID 30648648)
- Acetylcysteine inhibits the reaction [Paraquat results in increased reactive oxygen species biosynthetic process], in Brain, Lateral Ventricles, Neural Stem Cells, Cells, Cultured (PMID 30171970)
- Acetylcysteine inhibits the reaction [Particulate Matter results in increased reactive oxygen species biosynthetic process], in Lung, Epithelial Cells, Cell Line, Intracellular Space (PMID 28555929)
- Acetylcysteine inhibits the reaction [Pefloxacin metabolite results in increased reactive oxygen species biosynthetic process], in Macrophages (PMID 29275239)
- Acetylcysteine inhibits the reaction [[Phytol co-treated with alpha-MSH] results in increased reactive oxygen species biosynthetic process], in Melanocytes, Cell Line, Tumor (PMID 29486182)
- Acetylcysteine inhibits the reaction [Silicon Dioxide analog results in increased reactive oxygen species biosynthetic process], in Bone Marrow, Dendritic Cells, Cells, Cultured (PMID 27311643)
- Acetylcysteine inhibits the reaction [tetrabromobisphenol A results in increased reactive oxygen species biosynthetic process], in Organ of Corti, Cell Line (PMID 27592553)
- Acetylcysteine inhibits the reaction [TNF protein results in increased reactive oxygen species biosynthetic process], in Hepatocytes, Cells, Cultured (PMID 24316229)
- Acetylcysteine inhibits the reaction [TNF protein results in increased reactive oxygen species biosynthetic process], in Hepatocytes, Cell Line, Tumor (PMID 24316229)
- Acetylcysteine affects reactive oxygen species metabolic process, in Skin, Cell Line, Tumor (PMID 34856342)
- [Acetylcysteine affects reactive oxygen species metabolic process] which results in decreased abundance of Reactive Oxygen Species, in Skin, Cell Line, Tumor (PMID 34856342)
- [Acetylcysteine co-treated with raubasine] results in increased reactive oxygen species metabolic process, in Liver, Cell Line, Tumor (PMID 38064316)
- [[Acetylcysteine co-treated with raubasine] results in increased reactive oxygen species metabolic process] which results in increased abundance of Reactive Oxygen Species, in Liver, Cell Line, Tumor (PMID 38064316)
- Acetylcysteine inhibits the reaction [[[Adenosine Triphosphate results in increased activity of P2RX7 protein] which affects reactive oxygen species metabolic process] which results in increased abundance of Reactive Oxygen Species], in Microglia, Cell Line (PMID 23431238)
- Acetylcysteine inhibits the reaction [[[Air Pollutants, Occupational results in increased abundance of Particulate Matter] which affects reactive oxygen species metabolic process] which results in increased abundance of Reactive Oxygen Species], in Lung, Epithelial Cells, Cell Line, Intracellular Space (PMID 27208422)
- Acetylcysteine inhibits the reaction [[[Aluminum Chloride results in increased abundance of Aluminum] which affects reactive oxygen species metabolic process] which results in increased abundance of Reactive Oxygen Species], in Femur (PMID 34547296)
- Acetylcysteine inhibits the reaction [[anandamide affects reactive oxygen species metabolic process] which results in increased abundance of Reactive Oxygen Species], in Keratinocytes, Cell Line, Tumor (PMID 26513129)
- Acetylcysteine inhibits the reaction [[arachidonyl-2-chloroethylamide affects reactive oxygen species metabolic process] which results in increased abundance of Reactive Oxygen Species], in Neutrophils (PMID 32033504)
- Acetylcysteine inhibits the reaction [[Arsenic Trioxide affects reactive oxygen species metabolic process] which results in increased abundance of Reactive Oxygen Species], in RAW 264.7 Cells (PMID 33462182)
- Acetylcysteine inhibits the reaction [Arsenic Trioxide results in increased reactive oxygen species metabolic process], in Neurons, Cell Line, Tumor (PMID 24157283)
- Acetylcysteine inhibits the reaction [[Benzo(a)pyrene results in increased reactive oxygen species metabolic process] which results in increased abundance of Reactive Oxygen Species], in Myoblasts, Cell Line, Intracellular Space (PMID 35567930)
- Acetylcysteine inhibits the reaction [[Benzo(a)pyrene results in increased reactive oxygen species metabolic process] which results in increased abundance of Reactive Oxygen Species], in Myoblasts, Cell Line, Mitochondria (PMID 35567930)
- Acetylcysteine inhibits the reaction [[bisphenol A affects reactive oxygen species metabolic process] which results in increased abundance of Reactive Oxygen Species], in Colon, Epithelial Cells, Cell Line (PMID 33485121)
- Acetylcysteine inhibits the reaction [[bosutinib results in increased reactive oxygen species metabolic process] which results in increased abundance of Reactive Oxygen Species], in Liver, Cell Line, Transformed (PMID 39134127)
- Acetylcysteine inhibits the reaction [[Buthionine Sulfoximine affects reactive oxygen species metabolic process] which results in increased abundance of Reactive Oxygen Species], in Lens, Crystalline, Epithelial Cells, Cell Line (PMID 35123994)
- Acetylcysteine inhibits the reaction [[Cacodylic Acid affects reactive oxygen species metabolic process] which results in increased abundance of Reactive Oxygen Species], in Leydig Cells, Cell Line, Tumor, Intracellular Space (PMID 36000705)
- Acetylcysteine inhibits the reaction [cadmium acetate results in increased reactive oxygen species metabolic process], in Brain, Cell Line, Tumor (PMID 24933620)
- Acetylcysteine inhibits the reaction [Cadmium Chloride results in increased reactive oxygen species metabolic process], in Brain (PMID 24299490)
- Acetylcysteine inhibits the reaction [[Cadmium Chloride results in increased reactive oxygen species metabolic process] which results in increased abundance of Reactive Oxygen Species], in Leydig Cells, Cell Line, Transformed, Intracellular Space (PMID 36750343)
- Acetylcysteine inhibits the reaction [[Cadmium results in increased reactive oxygen species metabolic process] which results in increased abundance of Reactive Oxygen Species], in Leydig Cells, Cell Line, Transformed (PMID 32058163)
- Acetylcysteine inhibits the reaction [[Chlorpyrifos affects reactive oxygen species metabolic process] which results in increased abundance of Reactive Oxygen Species], in Neurons, Cell Line, Tumor, Intracellular Space (PMID 36252918)
- Acetylcysteine inhibits the reaction [[chromium hexavalent ion affects reactive oxygen species metabolic process] which results in increased abundance of Reactive Oxygen Species], in Adult Germline Stem Cells, Cell Line (PMID 36739042)
- Acetylcysteine inhibits the reaction [[Cisplatin affects reactive oxygen species metabolic process] which results in increased abundance of Reactive Oxygen Species], in Ovarian Follicle (PMID 33031932)
- Acetylcysteine inhibits the reaction [[cupric chloride affects reactive oxygen species metabolic process] which results in increased abundance of Reactive Oxygen Species], in Dopaminergic Neurons, Cell Line, Transformed (PMID 37981210)
- Acetylcysteine inhibits the reaction [[cupric chloride results in increased abundance of Copper] promotes the reaction [[[lead acetate results in increased abundance of Lead] which results in increased reactive oxygen species metabolic process] which results in increased abundance of Reactive Oxygen Species]], in Neurons, Cell Line, Transformed (PMID 40010429)
- Acetylcysteine inhibits the reaction [[Diethylhexyl Phthalate results in increased reactive oxygen species metabolic process] which results in increased abundance of Reactive Oxygen Species], in Skin, Cell Line, Tumor (PMID 33526986)
- Acetylcysteine inhibits the reaction [Endosulfan results in increased reactive oxygen species metabolic process], in Macrophages, Cell Line (PMID 25199686)
- Acetylcysteine inhibits the reaction [[Glutamic Acid affects reactive oxygen species metabolic process] which results in increased abundance of Reactive Oxygen Species], in Hippocampus, Neurons, Cell Line, Transformed (PMID 37777167)
- Acetylcysteine inhibits the reaction [[Imatinib Mesylate results in increased reactive oxygen species metabolic process] which results in increased abundance of Reactive Oxygen Species], in Liver, Cell Line, Transformed (PMID 39134127)
- Acetylcysteine inhibits the reaction [[lead acetate results in increased abundance of Lead] promotes the reaction [[[cupric chloride results in increased abundance of Copper] which results in increased reactive oxygen species metabolic process] which results in increased abundance of Reactive Oxygen Species]], in Neurons, Cell Line, Transformed (PMID 40010429)
- Acetylcysteine inhibits the reaction [[[Lipopolysaccharides results in increased susceptibility to bavachinin] which results in increased reactive oxygen species metabolic process] which results in increased abundance of 5-(6'-triphenylphosphoniumhexyl)-5,6-dihydro-6-phenyl-3,8-phenanthridinediammine], in Bone Marrow, Macrophages, Cells, Cultured, Mitochondria (PMID 38969277)
- Acetylcysteine inhibits the reaction [[mono-(2-ethylhexyl)phthalate affects reactive oxygen species metabolic process] which results in increased abundance of Reactive Oxygen Species], in Leydig Cells, Cell Line, Intracellular Space (PMID 39307383)
- Acetylcysteine inhibits the reaction [[mono-(2-ethylhexyl)phthalate affects reactive oxygen species metabolic process] which results in increased abundance of Reactive Oxygen Species], in Sertoli Cells, Cell Line, Intracellular Space (PMID 39307383)
- Acetylcysteine inhibits the reaction [[mono-(2-ethylhexyl)phthalate results in increased reactive oxygen species metabolic process] which results in increased abundance of Reactive Oxygen Species], in Ovarian Follicle, Cells, Cultured (PMID 23077170)
- Acetylcysteine inhibits the reaction [[mono-(2-ethylhexyl)phthalate results in increased reactive oxygen species metabolic process] which results in increased abundance of Reactive Oxygen Species], in Leydig Cells, Cell Line, Tumor, Mitochondria (PMID 20463053)
- Acetylcysteine inhibits the reaction [[Nicotine affects reactive oxygen species metabolic process] which results in increased abundance of Reactive Oxygen Species], in Insulin-Secreting Cells, Cell Line, Tumor (PMID 32473187)
- Acetylcysteine inhibits the reaction [[Paraquat affects reactive oxygen species metabolic process] which results in increased abundance of Reactive Oxygen Species], in Microglia, Cell Line, Transformed, Intracellular Space (PMID 34863858)
- Acetylcysteine inhibits the reaction [[Paraquat affects reactive oxygen species metabolic process] which results in increased abundance of Reactive Oxygen Species], in Lateral Ventricles, Cells, Cultured (PMID 31368586)
- Acetylcysteine inhibits the reaction [[Particulate Matter affects reactive oxygen species metabolic process] which results in increased abundance of Reactive Oxygen Species], in Lung, Epithelial Cells, Cell Line, Intracellular Space (PMID 27208422)
- Acetylcysteine inhibits the reaction [[ponatinib results in increased reactive oxygen species metabolic process] which results in increased abundance of Reactive Oxygen Species], in Liver, Cell Line, Transformed (PMID 39134127)
- Acetylcysteine inhibits the reaction [[RELA gene mutant form results in increased susceptibility to IFNG protein] which results in increased reactive oxygen species metabolic process], in Embryo, Mammalian, Fibroblasts, Cells, Cultured (PMID 21576359)
- Acetylcysteine inhibits the reaction [Rotenone results in increased reactive oxygen species metabolic process], in Brain, Microglia, Cell Line, Transformed (PMID 25086357)
- Acetylcysteine inhibits the reaction [[Silicon Dioxide affects reactive oxygen species metabolic process] which results in increased abundance of Reactive Oxygen Species], in Pulmonary Alveoli, Macrophages, Cells, Cultured (PMID 34170461)
- Acetylcysteine inhibits the reaction [[Silicon Dioxide affects reactive oxygen species metabolic process] which results in increased abundance of Reactive Oxygen Species], in Cerebellum, Astrocytes, Cell Line (PMID 39362619)
- Acetylcysteine inhibits the reaction [[sodium arsenite affects reactive oxygen species metabolic process] which results in increased abundance of Reactive Oxygen Species], in Leydig Cells, Cell Line, Tumor, Intracellular Space (PMID 36000705)
- Acetylcysteine inhibits the reaction [TEMPO results in increased reactive oxygen species metabolic process], in Blood Cells, Cell Line, Tumor (PMID 25882087)
- Benzo(a)pyrene inhibits the reaction [[Acetylcysteine affects reactive oxygen species metabolic process] which results in decreased abundance of Reactive Oxygen Species], in Skin, Cell Line, Tumor (PMID 34856342)
- Acetylcysteine inhibits the reaction [2-n-octyl-4-isothiazolin-3-one affects regulation of blood-brain barrier permeability], in Blood-Brain Barrier, Endothelial Cells, Cell Line (PMID 33806369)
- [Deferiprone co-treated with Acetylcysteine] inhibits the reaction [Iron, Dietary results in decreased regulation of calcium-mediated signaling], in Heart Ventricles, Myocytes, Cardiac, Cells, Cultured (PMID 31542421)
- Acetylcysteine inhibits the reaction [Rosiglitazone affects regulation of cardiac muscle contraction], in Heart (PMID 24449420)
- Acetylcysteine inhibits the reaction [2-n-octyl-4-isothiazolin-3-one affects regulation of mitochondrial ATP synthesis coupled proton transport], in Blood-Brain Barrier, Endothelial Cells, Cell Line, Mitochondria, Mitochondrial Membranes (PMID 33806369)
- Acetylcysteine affects regulation of mitochondrial membrane potential, in Intestines, Lymphocytes (PMID 15184067)
- Acetylcysteine inhibits the reaction [3-Pyridinecarboxylic acid, 1,4-dihydro-2,6-dimethyl-5-nitro-4-(2-(trifluoromethyl)phenyl)-, Methyl ester affects regulation of mitochondrial membrane potential], in Hippocampus, Mitochondria (PMID 37308051)
- Acetylcysteine inhibits the reaction [alpha-naphthoflavone affects regulation of mitochondrial membrane potential], in Hippocampus, Neurons, Cell Line (PMID 30508555)
- Acetylcysteine inhibits the reaction [[Aluminum Chloride results in increased abundance of Aluminum] which affects regulation of mitochondrial membrane potential], in Femur, Mitochondrial Membranes (PMID 34547296)
- Acetylcysteine inhibits the reaction [bosutinib affects regulation of mitochondrial membrane potential], in Liver, Cell Line, Transformed, Mitochondria (PMID 39134127)
- Acetylcysteine inhibits the reaction [Cadmium affects regulation of mitochondrial membrane potential], in Brain (PMID 25464205)
- Acetylcysteine inhibits the reaction [Doxorubicin affects regulation of mitochondrial membrane potential], in Myocytes, Cardiac, Cells, Cultured (PMID 29061315)
- Acetylcysteine inhibits the reaction [Imatinib Mesylate affects regulation of mitochondrial membrane potential], in Liver, Cell Line, Transformed, Mitochondria (PMID 39134127)
- Acetylcysteine inhibits the reaction [Masoprocol affects regulation of mitochondrial membrane potential], in Liver, Lymphoid Tissue, Cell Line (PMID 10653524)
- Acetylcysteine inhibits the reaction [ponatinib affects regulation of mitochondrial membrane potential], in Liver, Cell Line, Transformed, Mitochondria (PMID 39134127)
- Acetylcysteine inhibits the reaction [[Aluminum Chloride results in increased abundance of Aluminum] which results in increased release of cytochrome c from mitochondria], in Femur, Mitochondria (PMID 34547296)
- [Acetylcysteine results in decreased abundance of Reactive Oxygen Species] which results in decreased response to lipopolysaccharide, in RAW 264.7 Cells (PMID 35833596)
- Acetylcysteine inhibits the reaction [Bortezomib promotes the reaction [NSC 680410 results in increased response to oxidative stress]], in Bone Marrow, Cell Line (PMID 16481037)
- Acetylcysteine inhibits the reaction [NSC 680410 results in increased response to oxidative stress], in Bone Marrow, Cell Line (PMID 16481037)
- Acetylcysteine inhibits the reaction [Particulate Matter results in increased response to oxidative stress], in Macrophages, Cells, Cultured (PMID 27393915)
- Acetylcysteine inhibits the reaction [Particulate Matter results in increased response to oxidative stress], in RAW 264.7 Cells (PMID 27393915)
- Acetylcysteine inhibits the reaction [Simvastatin results in increased response to oxidative stress], in Colon, Cell Line, Tumor (PMID 20883752)
- Acetylcysteine results in decreased response to oxidative stress, in Embryonic Structures, Fibroblasts (PMID 15375156)
- Acetylcysteine results in decreased response to oxidative stress, in Liver (PMID 21426905)
- [MitoTEMPO results in increased response to xenobiotic stimulus] which results in increased susceptibility to Acetylcysteine, in Liver (PMID 27002509)
- Acetylcysteine inhibits the reaction [Cadmium Chloride results in increased reticulophagy], in Brain, Neurons (PMID 24299490)
- Acetylcysteine affects the reaction [[Paraquat affects RNA methylation] which affects the abundance of 6-methyladenine], in Neurons, Cell Line, Tumor (PMID 34425375)
- 4-carboxyphenylglycine analog inhibits the reaction [Acetylcysteine inhibits the reaction [Toluene results in decreased social behavior]] (PMID 29935984)
- Acetylcysteine inhibits the reaction [sodium arsenite results in decreased social behavior], in Brain (PMID 37295304)
- Acetylcysteine inhibits the reaction [Toluene results in decreased social behavior] (PMID 29935984)
- LY 341495 inhibits the reaction [Acetylcysteine inhibits the reaction [Toluene results in decreased social behavior]] (PMID 29935984)
- Acetylcysteine inhibits the reaction [Doxorubicin results in increased superoxide anion generation], in Myocytes, Cardiac, Cells, Cultured, Mitochondria (PMID 29061315)
- Acetylcysteine inhibits the reaction [Rotenone results in increased superoxide anion generation], in Brain, Neurons, Cells, Cultured (PMID 21216964)
- Acetylcysteine inhibits the reaction [Acetaminophen results in decreased superoxide dismutase activity], in Liver (PMID 30423402, 37458150)
- Acetylcysteine inhibits the reaction [[cupric chloride results in increased abundance of Copper] inhibits the reaction [[lead acetate results in increased abundance of Lead] which results in increased superoxide dismutase activity]], in Neurons, Cell Line, Transformed (PMID 40010429)
- Acetylcysteine inhibits the reaction [[cupric chloride results in increased abundance of Copper] inhibits the reaction [[[lead acetate results in increased abundance of Lead] which results in increased superoxide dismutase activity] which results in increased activity of SOD1 protein]], in Neurons, Cell Line, Transformed (PMID 40010429)
- Acetylcysteine inhibits the reaction [[cupric chloride results in increased abundance of Copper] inhibits the reaction [[[lead acetate results in increased abundance of Lead] which results in increased superoxide dismutase activity] which results in increased activity of SOD2 protein]], in Neurons, Cell Line, Transformed (PMID 40010429)
- Acetylcysteine inhibits the reaction [[lead acetate results in increased abundance of Lead] inhibits the reaction [[cupric chloride results in increased abundance of Copper] which results in increased superoxide dismutase activity]], in Neurons, Cell Line, Transformed (PMID 40010429)
- Acetylcysteine inhibits the reaction [[lead acetate results in increased abundance of Lead] inhibits the reaction [[[cupric chloride results in increased abundance of Copper] which results in increased superoxide dismutase activity] which results in increased activity of SOD1 protein]], in Neurons, Cell Line, Transformed (PMID 40010429)
- Acetylcysteine inhibits the reaction [[lead acetate results in increased abundance of Lead] inhibits the reaction [[[cupric chloride results in increased abundance of Copper] which results in increased superoxide dismutase activity] which results in increased activity of SOD2 protein]], in Neurons, Cell Line, Transformed (PMID 40010429)
- Acetylcysteine inhibits the reaction [lipopolysaccharide, E coli O55-B5 results in decreased superoxide dismutase activity], in Lung (PMID 37369159)
- Acetylcysteine inhibits the reaction [lipopolysaccharide, E coli O55-B5 results in decreased superoxide dismutase activity], in Serum (PMID 37369159)
- Acetylcysteine inhibits the reaction [[nickel chloride results in increased abundance of Nickel] which results in decreased superoxide dismutase activity], in Lung (PMID 38488660)
- [Ethanol co-treated with Lipopolysaccharides co-treated with Acetylcysteine] results in increased superoxide metabolic process, in Liver (PMID 37860953)
- [2-methyl-2H-pyrazole-3-carboxylic acid (2-methyl-4-o-tolylazophenyl)amide co-treated with Acetylcysteine co-treated with 6-formylindolo(3,2-b)carbazole] affects T cell homeostasis, in Lymphocytes (PMID 34036678)
- Acetylcysteine inhibits the reaction [[Valproic Acid affects triglyceride metabolic process] which results in increased abundance of Triglycerides], in Liver (PMID 33007364)
- Acetylcysteine inhibits the reaction [Resveratrol results in decreased wound healing, spreading of cells], in Brain, Neural Stem Cells, Cell Line, Tumor (PMID 37482209)
- Acetylcysteine inhibits the reaction [TNF protein results in increased wound healing, spreading of cells], in Hepatocytes, Cell Line, Tumor (PMID 24316229)
